waaG, UDP-glucose:(heptosyl)lipopolysaccharide alpha-1,3-glucosyltransferase; lipopolysaccharide core biosynthesis protein; lipopolysaccharide glucosyltransferase I (Escherichia coli K-12)

Lipid-related gene in the LIPID MAPS Proteome Database (LMP007632). Gene ID 948149. UniProt P25740.

Synonyms: ECK3621; JW3606; rfaG
Summary: Mutants have reduced OM vesiculation (McBroom, 2006). [More information is available at EcoGene: EG11339]. The lipopolysaccharide of Escherichia coli K-12 consists of two major components: the hydrophobic lipid A moiety inserted into the outer membrane and the phosphorylated core oligosaccharide . [More information is available at EcoCyc: EG11339].
KEGG pathways: Lipopolysaccharide biosynthesis; Metabolic pathways
BioCyc pathways: Lipid A-core biosynthesis; superpathway of lipopolysaccharide biosynthesis
GO function: lipopolysaccharide glucosyltransferase I activity (IDA)
GO process: lipopolysaccharide core region biosynthetic process (IMP)
Domains: Glycosyl transferase, family 1